Mob3a: innate immunity interactions
Curated in InnateDB. Organism: Mus musculus.

Mob3a interacts with Tal1 (physical association; Mob3a dna). chromatin immunoprecipitation assay, hematopoietic progenitor cell, hematopoietic cell line, PMID 19346495
Stat4 interacts with Mob3a (transcriptional regulation; Mob3a dna). chromatin immunoprecipitation array, CD4-positive helper T cell, PMID 19710469